tetrabromobisphenol A
Mytilus galloprovincialis, Comparative Toxicogenomics Database, MeSH C020806

Tetrabromobisphenol A results in increased phosphorylation of protein:
- MAPK1, MAPK14, MAPK8, MAPK9 (PMID 16198432)

Effects on cell and tissue processes:
- tetrabromobisphenol A results in increased apoptotic process, in Hepatopancreas, Extracellular Fluid, Connective Tissue (PMID 25456217)
- tetrabromobisphenol A results in increased hemocyte migration, in Hepatopancreas (PMID 25456217)
